Caption: The de novo cytidine triphosphate (CTP) synthesis pathway. Schematic diagram of the de novo CTP (pyrimidine) synthesis pathway. CTP synthesis enzymes CAD carbamoyl-phosphate synthetase 2, aspartate transcarbamylase, and dihydroorotase; UMP synthetase uridine monophosphate synthetase, UMP/CMP kinase cytidylate monophosphate kinase, CTP synthetase cytidine triphosphate synthetase. Created with BioRender.com
Paper: CTP synthase: the hissing of the cellular serpent. Shallinie Thangadurai, et al. Histochem Cell Biol. 2022 Jul 26 ;158(6):517-534. PMC9314535, F1
Pathway figure: CTP synthase: the hissing of the cellular serpent
